PDE2A: pathway-derived functional interactions
Reactome functional interaction network. Organism: Homo sapiens.

PDE2A is acted on by [expression control] REST.